Ether lipid metabolism in Kluyveromyces marxianus
Subsystem of Kluyveromyces_marxianus-GEM, a genome-scale metabolic model of Kluyveromyces marxianus. It holds 2 reactions and 1 gene.

- CMP + 2 H+ + O-1-alk-1-enyl-2-acyl-sn-glycero-3-phosphoethanolamine <=> 1-alkenyl-2-acylglycerol + CDP-ethanolamine in the cytoplasm. CMP[c]+O-1-alk-1-enyl-2-acyl-sn-glycero-3-phosphoethanolamine[c]<=>1-alkenyl-2-acylglycerol[c]+CDP-ethanolamine[c] (EC 2.7.8.1), encoded by CPT1 [KLMA_60263]. KEGG R07384.
- 1-alkyl-2-acylglycerol + CDP-ethanolamine <=> 1-alkyl-2-acylglycerophosphoethanolamine + CMP + 2 H+ in the cytoplasm. CDPethanolamine:1-alkyl-2-acylglycerol ethanolaminephosphotransferase (EC 2.7.8.1), encoded by CPT1 [KLMA_60263]. KEGG R06364.